YML082W (SGD:S000004547)
Organism: Saccharomyces cerevisiae S288C
Type: Gene Ontology causal activity model

Annotated activities:
- YML082W has no recorded molecular function [GO_REF:0000015]
Other statements:
- YML082W (located in cytoplasm) [PMID 14562095]
- YML082W (located in nucleus) [PMID 14562095]